Regulated entity: LDB2
Type: protein
Organism: Homo sapiens
Identifier: O43679
Protein name: LIM domain-binding protein 2

Curated causal relations that act on it:
- RLIM (E3 ubiquitin-protein ligase RLIM) destabilizes LDB2 by polyubiquitination.
  Evidence (PMID 11882901; Cricetulus griseus, CHO cell): Here we identify RLIM as a ubiquitin protein ligase that is able to target CLIM cofactors for degradation through the 26S proteasome pathway.